higher order oligomers enabled by otol1a (D.rerio)
Organism: Danio rerio
Type: Gene Ontology causal activity model

Activities:
1. activity of otol1a [PMID 35447266]
   is causally upstream of or within protein complex oligomerization [PMID 35447266]

Gene products: otol1a